Caption: Proposed Biosynthetic Pathway to VAL-A.
Paper: Functional Analysis of the Validamycin Biosynthetic Gene Cluster and Engineered Production of Validoxylamine A. Linquan Bai, et al. Chem Biol. ;13(4):387-397. PMC1474575, F6
Pathway figure: Proposed Biosynthetic Pathway to VAL-A
